Activin receptor type-1B (gene ACVR1B, UniProt P36896, HMDBP01407, locus 12q13); also called ACTR-IB, ALK-4, Activin receptor type IB, Activin receptor-like kinase 4, SKR2, Serine/threonine-protein kinase receptor R2

Organism: Homo sapiens
EC: 2.7.11.30
Location: Membrane; Single-pass type I membrane protein
General function: Involved in transmembrane receptor protein serine/threonine kinase activity
Specific function: On ligand binding, forms a receptor complex consisting of two type II and two type I transmembrane serine/threonine kinases. Type II receptors phosphorylate and activate type I receptors which autophosphorylate, then bind and activate SMAD transcriptional regulators. Phosphorylates TTRAP
Domains: Pkinase (PF00069), Activin_recp (PF01064), TGF_beta_GS (PF08515)

Associated metabolites
Magnesium; Manganese; Adenosine triphosphate; ADP

Gene Ontology
Component: membrane; cell part
Function: catalytic activity; transforming growth factor beta receptor activity; transmembrane receptor protein serine/threonine kinase activity; receptor signaling protein serine/threonine kinase activity; protein serine/threonine kinase activity; protein kinase activity; atp binding; adenyl nucleotide binding; binding; transferase activity; transferase activity, transferring phosphorus-containing groups; kinase activity; nucleoside binding; purine nucleoside binding; adenyl ribonucleotide binding
Process: phosphorylation; phosphate metabolic process; protein amino acid phosphorylation; phosphorus metabolic process; cellular metabolic process; metabolic process

References
PMID 15489334, PMID 17344846, PMID 12112843, PMID 8397373, PMID 8196624, PMID 8058741, PMID 18039968